SAXO2 (Homo sapiens): relations recorded in Comparative Toxicogenomics Database

SAXO2 is affected by S-(1,2-dichlorovinyl)-L-cysteine [PMID 35811015]; acrylamide [PMID 32763439]; aristolochic acid A [PMID 33212167]; benzo[a]pyrene [PMID 27901495]; lipopolysaccharide [PMID 35811015]; sodium dodecyl sulfate [PMID 31734321]; thimerosal [PMID 27188386].